Pathway figure: An extrinsic cell‐death‐inducing signaling pathway comprised of p53, Reprimo, FAT1/FAT4/CELSR1/CELSR2/CELSR3, YAP/TAZ, and p73
Paper: Reprimo (RPRM): A Tumor Suppressor That Induces Extrinsic Apoptosis via YAP Signaling. Masahiro Takikawa, et al. Cancer Sci. 2025 Dec;116(12). PMC12666460, F3
Possible Homo sapiens genes, matched automatically to the figure's text: RPRM, YAP1, TP73, ARHGAP24, TP53, TP63

Caption: An extrinsic cell‐death‐inducing signaling pathway comprised of p53, Reprimo, FAT1/FAT4/CELSR1/CELSR2/CELSR3, YAP/TAZ, and p73. RPRM expression is activated by p53. Reprimo protein is secreted from cells, where it specifically interacts with the protocadherin family members FAT1, FAT4, CELSR1, CELSR2, and/or CELSR3. This causes a decrease in the phosphorylation of YAP, which translocates to nucleus. YAP‐p73 then modulates the expression of apoptosis‐related genes leading to cell apoptosis
